Caption: The yin and yang effects of P2Y2R and P2X7R activities. A thin balance between P2Y2R and P2X7R activities is required to maintain a healthy communication between neural cells. Increased P2Y2R activation (Health—left) induces neuroprotective effects, like neurogenesis, clearance of debris from apoptotic cells and amyloid precursor protein (APP) non-amyloidogenic processing in Alzheimer’s Disease. P2X7R expression and activity is augmented in the diseased brain (Disease—right), inducing neurodegeneration, microglia activation, demyelination, and mitochondrial dysfunction. At the cellular level, ATP is intensely released during neurodegeneration. Released ATP by activating P2X7R increases intracellular Ca2+ levels and can induce detrimental effects such as mitochondrial dysfunction and neurodegeneration. In glial cells, P2X7R activation induces the release of more ATP and interleukins, such as IL-1β. ATP and UTP can bind to P2Y2R inducing neuroprotective effects, including: debris clearance by glial phagocytosis; increase in the sensibility of TrkA receptors and stimulation of the neural growth factor pathway; amyloid-β (Aβ) uptake and degradation as well as non-amyloidogenic APP processing (in Alzheimer’s Disease). Increased ATP release can also be triggered by Aβ exposure. Created with BioRender.com.
Paper: Antagonistic Roles of P2X7 and P2Y2 Receptors in Neurodegenerative Diseases. Talita Glaser, et al. Front Pharmacol. 2021;12:659097. PMC8072373, F1
Pathway figure: Antagonistic Roles of P2X7 and P2Y2 Receptors in Neurodegenerative Diseases
